# 5-hydroxy-alpha-gurjunene synthase
EC 4.2.3.184
Class: Lyases > Carbon-oxygen lyases > Acting on phosphates
Systematic name: (2E,6E)-farnesyl-diphosphate diphosphate-lyase (cyclizing, 5-hydroxy-alpha-gurjunene-forming)
Also called: MpMTPSL4

[Reaction]
  (2E,6E)-farnesyl diphosphate + H2O = 5-hydroxy-alpha-gurjunene + diphosphate

[Reactions in KEGG]
  trans,trans-Farnesyl diphosphate + H2O <=> 5-Hydroxy-alpha-gurjunene + Diphosphate (R11849)

[Substrates]
  (2E,6E)-farnesyl diphosphate; H2O

[Products]
  5-hydroxy-alpha-gurjunene; diphosphate

[Comment]
  Isolated from the liverwort Marchantia polymorpha.

[History]
  EC 4.2.3.184 created 2017

[References]
  Kumar S et al. Molecular Diversity of Terpene Synthases in the Liverwort Marchantia polymorpha. Plant Cell 28:2632-2650 (2016) PMID:27650333
